1-(4-hydroxyiminomethylpyridinium)-4-(4-carbamoylpyridinium)butane
Homo sapiens, Comparative Toxicogenomics Database, MeSH C488676

Interactions in context:
- 1-(4-hydroxyiminomethylpyridinium)-4-(4-carbamoylpyridinium)butane inhibits the reaction [cyclohexyl methylphosphonofluoridate results in decreased activity of ACHE protein] (PMID 26210933)
- 1-(4-hydroxyiminomethylpyridinium)-4-(4-carbamoylpyridinium)butane inhibits the reaction [Paraoxon results in decreased activity of ACHE protein] (PMID 26210933)
- 1-(4-hydroxyiminomethylpyridinium)-4-(4-carbamoylpyridinium)butane inhibits the reaction [tabun results in decreased activity of ACHE protein] (PMID 23047024, 26210933)
- 1-(4-hydroxyiminomethylpyridinium)-4-(4-carbamoylpyridinium)butane inhibits the reaction [Trichlorfon results in decreased activity of BCHE protein] (PMID 18825528)
- 1-(4-hydroxyiminomethylpyridinium)-4-(4-carbamoylpyridinium)butane inhibits the reaction [tabun results in decreased secretion of IL6 protein] (PMID 23047024)
